MNXR105779: Y+LAT2 Utilized transport

Reaction: L-proline [side 1] + L-valine [side 2] + Na(+) [side 2] = L-proline [side 2] + L-valine [side 1] + Na(+) [side 1]
Mass and charge balanced. Transport between compartments.
Compounds:
- L-proline (MNXM114; chebi:60039), C5H9NO2, charge 0, SMILES O=C([O-])[C@@H]1CCC[NH2+]1
- L-valine (MNXM199; chebi:57762), C5H11NO2, charge 0, SMILES CC(C)[C@H]([NH3+])C(=O)[O-]
- Na(+) (MNXM27; chebi:29101), Na, charge 1, SMILES [Na+]

The same reaction in each source database:
- BiGG r1862 (Y+LAT2 Utilized transport): Sodium [cytosol] + L-Valine [cytosol] + L-Proline [extracellular] = L-Proline [cytosol] + Sodium [extracellular] + L-Valine [extracellular]
- VMH r1862: Sodium [extracellular] + L-proline [cytosol] + L-valine [extracellular] => Sodium [cytosol] + L-proline [extracellular] + L-valine [cytosol]
